Biosynthesis of helvolic acid in Aspergillus fumigatus Af293

Organism: Aspergillus fumigatus Af293 (NCBI taxon 330879)
Biosynthetic class: terpene
Locus: CM000172.1, positions 3892066-3908342
Annotation: completeness unknown, quality questionable.

Compounds
- helvolic acid: C33H44O8, 568.3036 Da; SMILES [H][C@@]12CC[C@@]3(C)\C([C@H](C[C@]3(C)[C@@]1(C)[C@H](OC(C)=O)C(=O)[C@@]1([H])[C@H](C)C(=O)C=C[C@]21C)OC(C)=O)=C(/CC=C(C)C)C(O)=O; bioactivity: antibacterial at 2.0 µg/mL; database ids pubchem:3002143, npatlas:NPA07805

Genes, in cluster order
- AFUA_4G14770 (EAL89318.1; 735 aa, - strand): squalene-hopene-cyclase, putative. EC 5.4.99.7
- AFUA_4G14780 (EAL89317.1; 580 aa, - strand): cytochrome P450 monooxygenase, putative. predicted role: biosynthetic, additional; domains p450; EC 1.14.-.-
- AFUA_4G14790 (EAL89316.1; 507 aa, + strand): cytochrome P450 monooxygenase, putative. predicted role: biosynthetic, additional; domains p450; EC 1.14.-.-
- AFUA_4G14800 (EAL89315.1; 257 aa, - strand): short chain dehydrogenase, putative. predicted role: biosynthetic, additional; domain order PKS_KR; EC 1.1.1.-
- AFUA_4G14810 (EAL89314.2; 507 aa, + strand): cytochrome P450 monooxygenase, putative. predicted role: biosynthetic, additional; domains p450; EC 1.14.-.-
- AFUA_4G14820 (EAL89313.1; 478 aa, + strand): transferase family protein. predicted role: biosynthetic, additional; domains Transferase
- AFUA_4G14830 (EAL89312.1; 504 aa, + strand): cytochrome P450 monooxygenase, putative. predicted role: biosynthetic, additional; domains p450; EC 1.14.-.-
- AFUA_4G14840 (EAL89311.1; 463 aa, + strand): transferase family protein. predicted role: biosynthetic, additional; domains Transferase
- AFUA_4G14850 (EAL89310.1; 596 aa, - strand): extracellular 3-ketosteroid 1-dehydrogenase, putative. predicted role: biosynthetic, additional; domains DAO; EC 1.3.99.1

References: PMID 19415934, PMID 29158519, doi:10.1080/21501203.2014.892905